Relations of Homo sapiens ARG2 in Recon X, through Pathway Commons
Pathway Commons derived these pairs by rule from the database's reactions. Any PMIDs belong to those reactions, and may not test the pair.

ARG2 catalyses a step that follows the step catalysed by SLC25A15 [PMID 9144563, 14598172]; SLC25A2 [PMID 9144563, 14598172].
ARG2 catalyses a step that precedes the step catalysed by AQP9 [PMID 9144563, 9733774, 12096044, 16126913]; OAT [PMID 6819292, 9144563, 9514741, 11370664, 16128822]; OTC [PMID 893420, 3782067, 6372096, 8898077, 9144563, 9686347 and 5 more]; SLC25A15 [PMID 9144563, 11370664, 14598172, 16128822]; SLC25A2 [PMID 9144563, 11370664, 14598172, 16128822].
ARG2 controls consumption of L-argininium(1+) [PMID 8898077, 9144563, 9686347, 11370664, 12859189, 16128822].
ARG2 controls production of ornithine [PMID 9144563]; urea [PMID 8898077, 9144563, 9686347, 11370664, 12859189, 16128822 and 1 more].